Curated chemical-gene interactions, Comparative Toxicogenomics Database
Organism: Tetraodon

Interactions in context:
- the compound binds to and results in increased activity of NR1H4 protein (PMID 21291553)
- the compound binds to and results in increased activity of NR1I2 protein (PMID 21291553)

Compound: 6-formylindolo(3,2-b)carbazole (MeSH C111855)
